Lifr
Organism: Mus musculus
Protein name: Leukemia inhibitory factor receptor

Receptors in cell-cell communication lists:
Il6st (Interleukin-6 receptor subunit beta): listed by Cain 2020, Ding 2016, Yuzwa 2016
Lifr (Leukemia inhibitory factor receptor): listed by Cain 2020, Ding 2016, Yuzwa 2016